Selenocysteinyl-tRNA(Sec) biosynthesis in Shigella flexneri serotype 5b (strain 8401)

Class: Aminoacyl-tRNA biosynthesis

Sub-pathway: L-seryl-tRNA(Sec) from L-serine and tRNA(Sec)
Step 1 of 1: Serine--tRNA ligase, gene serS (SFV_0884), UniProt Q0T8M9, EC 6.1.1.11
  tRNA(Ser) + L-serine + ATP = L-seryl-tRNA(Ser) + AMP + diphosphate + H(+) [RHEA:12292]
  tRNA(Sec) + L-serine + ATP = L-seryl-tRNA(Sec) + AMP + diphosphate + H(+) [RHEA:42580]
  Location: Cytoplasm
  Evidence for the pathway: by sequence model

Sub-pathway: selenocysteinyl-tRNA(Sec) from L-seryl-tRNA(Sec) (bacterial route)
Step 1 of 1: L-seryl-tRNA(Sec) selenium transferase, gene selA (SFV_3942), UniProt Q0SYB5, EC 2.9.1.1
  L-seryl-tRNA(Sec) + selenophosphate + H(+) = L-selenocysteinyl-tRNA(Sec) + phosphate [RHEA:22728]
  Cofactors: pyridoxal 5'-phosphate
  Location: Cytoplasm
  Function: Converts seryl-tRNA(Sec) to selenocysteinyl-tRNA(Sec) required for selenoprotein biosynthesis.
  Evidence for the pathway: by sequence model
